Vmn1r11 (MGI:MGI:2148524)
Organism: Mus musculus
Type: Gene Ontology causal activity model

Annotated activities:
- Vmn1r11 acts causally upstream of or within sensory perception of chemical stimulus [PMID 11116090]
- Vmn1r11 has signaling receptor activity [PMID 11116090]